Adh4 (MGI:MGI:1349472)
GO-CAM causal activity model. Organism: Mus musculus.

Annotated activities:
- Adh4 has alcohol dehydrogenase (NAD+) activity [direct assay: PMID 10514444]
- Adh4 has alcohol dehydrogenase (NAD+) activity; occurs in ovary [direct assay: PMID 518534]
- Adh4 has alcohol dehydrogenase (NAD+) activity; occurs in stomach [direct assay: PMID 518534]
- Adh4 has alcohol dehydrogenase (NAD+) activity; occurs in epididymis [direct assay: PMID 518534]
- Adh4 has aldose reductase (NADPH) activity [direct assay: PMID 10514444]
- Adh4 acts causally upstream of or within ethanol metabolic process (occurs in ovary) [direct assay: PMID 518534]
- Adh4 acts causally upstream of or within ethanol metabolic process (occurs in epididymis) [direct assay: PMID 518534]
- Adh4 acts causally upstream of or within alcohol catabolic process [direct assay: PMID 10514444]
- Adh4 acts causally upstream of or within quinone metabolic process [direct assay: PMID 10514444]
- Adh4 acts causally upstream of or within aldehyde metabolic process [direct assay: PMID 10514444]
- Adh4 acts causally upstream of or within ethanol metabolic process (occurs in stomach) [direct assay: PMID 518534]
- Adh4 has quinone reductase (NADPH) activity [direct assay: PMID 10514444]